Regulator: PC (pyruvate carboxylase)
Species: Homo sapiens
Database: CollecTRI2
Regulator class: other regulator or complex
Content: signed links from curated resources and from text mining of abstracts (ExTRI2); counts in brackets are statements of an increase or a decrease

Repressed targets (1):
- FASN (fatty acid synthase): GOA
